Candidate Homo sapiens genes, from OCR of the figure and alias matching: PIK3R4, PIK3CB, PIK3CG, PIK3R3, PIK3CD, PIK3R5, PIK3CA, SART3, PIK3R6, PTEN

Caption: Mechanisms regulating PI3K pathway in melanoma. PI3K is one of the key proteins involved in the development of melanoma. PI3K expression and activities are regulated by mutational activation, elevated protein expression and loss of negative regulators such as PTEN. Activated PI3K converts PIP2s in to PIP3s, which in turn binds to plextrin homology domains of various kinases such as Akt thereby helps in the translocation of these proteins to cell membranes.
Paper: The Akt signaling pathway. SubbaRao V Madhunapantula, et al. Cancer Biol Ther. 2011 Dec 15;12(12):1032-1049. PMC3335938, F2
Pathway figure: Mechanisms regulating PI3K pathway in melanoma
